# WAC (WW domain containing adaptor with coiled-coil)

Organism: Homo sapiens
Source: CollecTRI2
Regulator class: candidate transcription cofactor
Content: signed links from curated resources and from text mining of abstracts (ExTRI2); counts in brackets are statements of an increase or a decrease

Activated targets (2):
- PLK1 (polo like kinase 1): ExTRI2 (4 up, 0 down); PMID 30021153
- ULK1 (unc-51 like autophagy activating kinase 1): ExTRI2; PMID 26986052
